MNXR160624: Poly 3 hydroxyalkanoate polymerase R 3 Hydroxyphenylhexanoyl CoA

Reaction: C60 Medium chaing length phenyl Polyhydroxyalkanoate + CoA = Pre existent Polyhydroxyalkanoate granule + 3 Hydroxyphenylhexanoyl CoA
Not balanced or not checked.
Compounds:
- C60 Medium chaing length phenyl Polyhydroxyalkanoate (MNXM1092051; biggM:C60pPHA)
- CoA (MNXM727276; chebi:57287), C21H32N7O16P3S, charge -4, SMILES CC(C)(COP(=O)([O-])OP(=O)([O-])OC[C@H]1O[C@@H](N2C=NC3=C2N=CN=C3N)[C@H](O)[C@@H]1OP(=O)([O-])[O-])[C@@H](O)C(=O)NCCC(=O)NCCS
- Pre existent Polyhydroxyalkanoate granule (MNXM1092425; biggM:PHAg)
- 3 Hydroxyphenylhexanoyl CoA (MNXM1092458; biggM:R_3hphxacoa)

The same reaction in each source database:
- BiGG PHAPCP60 (Poly 3 hydroxyalkanoate polymerase R 3 Hydroxyphenylhexanoyl CoA): Coenzyme A + C60 Medium chaing length phenyl Polyhydroxyalkanoate = Pre existent Polyhydroxyalkanoate granule + 3 Hydroxyphenylhexanoyl CoA
